Type: protein
Organism: Homo sapiens

Curated causal relations that act on it:
- lysophosphatidylserine 14:0(1-) (chemical) up-regulates the activity of [this protein] by chemical activation.
  Evidence (PMID 31160049; Homo sapiens, HEK-293A cell; Ligand-GPCR dataset): Here we systematically quantified ligand-induced interactions between 148 GPCRs and all 11 unique G alpha subunit C-termini. For each receptor, we probed chimeric G alpha subunit activation via a transforming growth factor-alpha (TGF alpha) shedding response in HEK293 cells lacking endogenous Gq/11- and G12/13- signaling.   We defined positive coupling if any member of the subfamily scored LogRAi ≥ -1 and negative coupling if all of the members scored LogRAi < -1 (Figure 3A-B). ROC analysis gives AUC = 0.78 (Figure S4A) when considering high-confidence known coupling data and suggested a threshold of LogRAi ≥ -1.0 for defining true couplings.   The score associated to this interaction has a LogRAi ≥ -1.0.

Regulated entity: P2RY10
Identifier: O00398
Protein name: Putative P2Y purinoceptor 10